Chelirubine (cpd03768) in ModelSEED biochemistry

formula C21H16NO5, charge 1, mass 362.0; SMILES COc1cc2c(c3c[n+](C)c4c5cc6c(cc5ccc4c13)OCO6)OCO2; InChIKey RNSBFHHWMMKJAM-UHFFFAOYSA-N

Synonyms: 5-methoxy-13-methyl-2H,10H-[1,3]dioxolo[4,5-i][1,3]dioxolo[4',5':4,5]benzo[1,2-c]phenanthridinium

KEGG C06327; MetaCyc CPD-9893; ChEBI 17031

Formed in:
- O2 + H+ + Dihydrochelirubine => H2O2 + Chelirubine (rxn03220, EC 1.5.3.12)
- Dihydrochelirubine + NAD-P-OR-NOP <=> Chelirubine + NADH-P-OR-NOP (rxn42789, EC 1.3.1.107)
- NAD + Dihydrochelirubine <=> NADH + Chelirubine (rxn51417)
- NADP + Dihydrochelirubine <=> NADPH + Chelirubine (rxn51418)